Organism: Bacillus subtilis subsp. subtilis str. 168
Source: RegPrecise 3
Regulator type: RNA regulatory element
Size: 3 genes in 1 operons
Method: comparative genomics reconstruction; positions are relative to the first gene's start codon

Regulated operons:
- rplU-ysxB-rpmA. Element: ACCATTGCTACAACC... at -90 (score 57.2). Genes: rplU (BSU27960): LSU ribosomal protein L21p; ysxB (BSU27950): FIG139598: Potential ribosomal protein; rpmA (BSU27940): LSU ribosomal protein L27p.

Regulon: L21_leader regulon
Biological process: Ribosome biogenesis
Regulator family: RF00559
Regulog: L21_leader - Bacillales
